MNXR147251: D-amino-acid:oxygen oxidoreductase (deaminating)

Reaction: NH4(+) + a 2-oxo acid + H2O2 = O2 + a D-alpha-amino acid + H2O
Not balanced or not checked.
Compounds:
- NH4(+) (MNXM729302; chebi:28938), H4N, charge 1, SMILES [H][N+]([H])([H])[H]
- a 2-oxo acid (named as in the source reaction)
- H2O2 (MNXM732620; chebi:16240), H2O2, charge 0, SMILES [H]OO[H]
- O2 (MNXM735438; chebi:15379), O2, charge 0, SMILES O=O
- a D-alpha-amino acid (MNXM774; chebi:59871), C2H4NO2*, charge 0, SMILES [*][C@@H]([NH3+])C(=O)[O-]
- H2O (WATER; mnx:WATER), H2O, charge 0, SMILES [H]O[H]
EC numbers: 1.4.3.3 (D-amino-acid oxidase)

The same reaction in each source database:
- KEGG R01340 (D-amino-acid:oxygen oxidoreductase (deaminating)): D-Amino acid + H2O + Oxygen <=> 2-Oxo acid + Ammonia + Hydrogen peroxide
- MetaCyc D-AMINO-ACID-OXIDASE-RXN: a D-amino acid + H2O + dioxygen => a 2-oxo carboxylate + ammonium + hydrogen peroxide
